Oxidants
Scophthalmus maximus, Comparative Toxicogenomics Database, MeSH D016877

Interactions in context:
- [Ozone results in increased abundance of Oxidants] which results in increased expression of GSTZ1 mRNA (PMID 21899825)
- [Ozone results in increased abundance of Oxidants] which results in increased expression of HSC70 mRNA (PMID 21899825)
